Pathway figure: Non-cardiomyocytes in the heart in embryo development, health, and disease, a single-cell perspective
Paper: Non-cardiomyocytes in the heart in embryo development, health, and disease, a single-cell perspective. Shuangyuan Ding, et al. Front Cell Dev Biol. 2022;10:873264. PMC9661523, F4
Candidate Homo sapiens genes, from OCR of the figure and alias matching: TBX1, PROX1, PDPN, CD36, FABP4, RGCC, CA4, IL6, CCL2, ICAM1, CX3CL1, DLL4, EFNB2, SEMA3G, FBLN5, ELN, RSPO3, ACKR1, SMOC1, NPR3, CDH11, NFATC1, NTRK2

Caption: EC subtypes, their transitions, and functions in heart development and diseases. ECs mainly consist of vascular ECs, lymphatic ECs, coronary vascular ECs, capillary ECs, endocardial ECs, and valvar ECs. These subtypes of ECs have different molecular characteristics and biological functions depending on their anatomical positions. Vascular ECs can be divided into arterial and venous ECs, and Ackr1+ venous ECs have been shown to prepare cardiac function after injury. Both vascular and endocardial ECs were speculated to regulate heartbeat through the NOS pathway. During heart development, parts of endocardial cells transform into valvar cells through the endo-MT process. Capillary ECs are also potential regulators of immune responses in the healthy adult human heart.
